RHEA:30591: tyramine + O2 + H2O = (4-hydroxyphenyl)acetaldehyde + H2O2 + NH4(+)

Left side:
- tyramine [tyraminium]: CHEBI:327995; formula C8H12NO, charge 1; SMILES [NH3+]CCc1ccc(O)cc1
- O2 [dioxygen]: CHEBI:15379; formula O2, charge 0; SMILES O=O
- H2O [water]: CHEBI:15377; formula H2O, charge 0; SMILES O
Right side:
- (4-hydroxyphenyl)acetaldehyde: CHEBI:15621; formula C8H8O2, charge 0; SMILES O=CCc1ccc(O)cc1
- H2O2 [hydrogen peroxide]: CHEBI:16240; formula H2O2, charge 0; SMILES OO
- NH4(+) [ammonium]: CHEBI:28938; formula H4N, charge 1; SMILES [NH4+]
Reaction SMILES (left to right): [NH3+]CCC1=CC=C(O)C=C1.O=O.[H]O[H]>>[H]C(=O)CC1=CC=C(O)C=C1.[H]OO[H].[H][N+]([H])([H])[H]
Status: approved, chemically balanced.
Gene Ontology function: GO:0008131 primary methylamine oxidase activity
Cross-references: Reactome R-HSA-141202.2; Reactome R-HSA-5696146.2; MetaCyc RXN-5821; KEGG R02382
Specific form of: a primary methyl amine + O2 + H2O = an aldehyde + H2O2 + NH4(+) (RHEA:16153)

Enzymes curated in Swiss-Prot (20 proteins, 11 organisms):
- Danio rerio (Zebrafish) (Brachydanio rerio): mao, Amine oxidase [flavin-containing] (Q6NSN2; experimental; PMID:16917825)
- Homo sapiens (Human): AOC2, Amine oxidase [copper-containing] 2 (O75106; physiological direction left-to-right; experimental; PMID:19588076); MAOA, Amine oxidase [flavin-containing] A (P21397; experimental; PMID:20493079); MAOB, Amine oxidase [flavin-containing] B (P27338; experimental; PMID:20493079)
- Rattus norvegicus (Rat): Maob, Amine oxidase [flavin-containing] B (P19643; experimental; PMID:20493079); Maoa, Amine oxidase [flavin-containing] A (P21396; experimental; PMID:20493079, PMID:9162023)
- Bos taurus (Bovine): MAOA, Amine oxidase [flavin-containing] A (P21398; by similarity); MAOB, Amine oxidase [flavin-containing] B (P56560; by similarity)
- Canis lupus familiaris (Dog) (Canis familiaris): MAOA, Amine oxidase [flavin-containing] A (P58027; by similarity); MAOB, Amine oxidase [flavin-containing] B (Q7YRB7; by similarity)
- Cavia porcellus (Guinea pig): MAOB, Amine oxidase [flavin-containing] B (P58028; by similarity)
- Equus caballus (Horse): MAOA, Amine oxidase [flavin-containing] A (Q5NU32; by similarity)
- Mus musculus (Mouse): Maoa, Amine oxidase [flavin-containing] A (Q64133; by similarity); Aoc2, Amine oxidase [copper-containing] 2 (Q812C9; physiological direction left-to-right; by similarity); Maob, Amine oxidase [flavin-containing] B (Q8BW75; by similarity)
- Ovis aries (Sheep): MAOA, Amine oxidase [flavin-containing] A (O18851; by similarity)
- Pongo abelii (Sumatran orangutan) (Pongo pygmaeus abelii): MAOA, Amine oxidase [flavin-containing] A (Q5RE60; by similarity); MAOB, Amine oxidase [flavin-containing] B (Q5RE98; by similarity)
- Sus scrofa (Pig): MAOB, Amine oxidase [flavin-containing] B (Q6PLK3; by similarity); MAOA, Amine oxidase [flavin-containing] A (Q6Q2J0; by similarity)

Literature: PMID:11729263, PMID:7765483, PMID:29637260, PMID:9162023, PMID:19588076, PMID:2021654, PMID:20493079
